NA
Organism: Homo sapiens
Source: PanglaoDB, organ

Members (72):
- ABCC8, ALPL, ASIC1, ASIC3, CA4, CALD1, CBS, CCK, CCR7, CD3D, CD4, COL4A1, COX4I2, CTH, DRD2, EPAS1, ESRP1, FGF4, GAP43, GATA2, GFRA1, GFRA2, GJA1, GNAT3, GRM4, HK2, HMOX2, IL1R1, IL6ST, KCNH2, KCNJ11, KCNJ8, KCNK3, KCNK9, KCNQ1, MCOLN3, MMP9, MSH2, NANOG, NAP1L1, NCOA5, NDUFA4L2, NOS1, NR3C1, P2RX7, PHOX2B, PKD2L1, POU5F1, PRDM14, PRMT8
- PROX1, SELL, SOX2, SPN, SV2B, SYP, TAS1R1, TAS1R2, TAS1R3, TAS2R20, TAS2R4, TERF1, TERT, TEX19, TH, TNFRSF1A, TRIM32, TRPM5, TRPM8, VIM, ZFX, ZNF296